Relations of Homo sapiens SNORD114-25 in Comparative Toxicogenomics Database, through Pathway Commons

SNORD114-25 is affected by benzo[a]pyrene [PMID 27901495]; methylisothiazolinone [PMID 31629900].